The Pyridine-2,6-Dicarboxamine Derivative (PDCA) H+:Cl- Co-transporter Family (TC 2.B.18)
============================================================

Transporter Classification Database family. Class 2: Electrochemical Potential-driven Transporters; subclass 2.B: Nonribosomally synthesized porters.

Gale 2011 discusses three classes of synthetic compounds that were modified to bind and transport anions across lipid bilayer membranes. All of these compounds were originally designed as anion receptors that form stable complexes with anions but were then further developed as transporters. By studying structurally simple systems and varying their properties to change the degree of preorganization, the affinity for anions, or the lipophilicity, they have rationalized why particular anion transport mechanisms (cotransport or antiport) occur in particular cases. For example, the chloride transport properties of receptors based on the closely related structures of isophthalamide and pyridine-2,6-dicarboxamide: the central ring in each case was augmented with pendant methylimidazole groups designed to cotransport H+ and Cl-. The more preorganized pyridine-based receptor was the more efficient transporter, a finding replicated with a series of isophthalamides in which one contained hydroxyl groups designed to preorganize the receptor. This latter class of compound, together with the natural product prodigiosin, can transport bicarbonate (as part of a chloride/bicarbonate antiport process) across lipid bilayer membranes.

Gale 2011 also studied the membrane transport properties of calix[4]pyrroles. Although the parent meso-octamethylcalix[4]pyrrole functions solely as a Cs+/Cl- cotransporter, other compounds with increased anion affinities can function through an antiport process. One example is octafluoro-meso-octamethylcalix[4]pyrrole; with its electron-withdrawing substituents, it can operate by chloride/bicarbonate antiport. Moreover, calix[4]pyrroles with additional hydrogen bond donors can catalyze chloride/nitrate antiport. Thus, increasing the affinity of the receptor allows the compound to transport an anion in the absence of a cation.

Finally, they studied the transport properties of simple thioureas and showed that these compounds are highly potent chloride/bicarbonate antiport agents that function at low concentrations, although the urea analogues are inactive. The higher hydrophobicities and lower polar surface areas of the thiourea compounds compared to their urea analogues provide clues to the high potency of these compounds.